Organism: Cellvibrio japonicus (strain Ueda107) (Pseudomonas fluorescens subsp. cellulosa)

Member: Cyclic pyranopterin monophosphate synthase, gene moaC (CJA_1491), UniProt B3PDN1, EC 4.6.1.17
  (8S)-3',8-cyclo-7,8-dihydroguanosine 5'-triphosphate = cyclic pyranopterin phosphate + diphosphate [RHEA:49580]
  Evidence for the pathway: by sequence model

Pathway: molybdopterin biosynthesis (cofactor biosynthesis) in Cellvibrio japonicus (strain Ueda107) (Pseudomonas fluorescens subsp. cellulosa).
